# Ticagrelor Predicted Metabolism Pathway (SMP0174847, PW176529)

Organism: Homo sapiens
Category: Metabolic

## Description
Metabolites of Ticagrelor are predicted with biotransformer.

## Proteins
Cytochrome P450 1A2 (CYP1A2, P05177); Cytochrome P450 3A4 (CYP3A4, P08684)

## Compounds and other labels in the diagram
Liver; Ticagrelor

## References
PMID 35536252, PMID 2575218, PMID 3755823, PMID 3462722, PMID 11181494, PMID 3460094, PMID 3267210